Reaction: NADH + H+ + O2 + 3-(3-Hydroxy-phenyl)-propanoic acid <-> NAD+ + H2O + 3-(2,3-Dihydroxyphenyl)propanoate (SABIO-RK)